MNXR166475: reaction in the MetaNetX namespace

Reaction: dehydroabietate (MNXM1108389) + 2 H(+) (MNXM1) + NADPH (MNXM738702) = NADP(+) (MNXM5) + dehydroabietadienal (MNXM734769) + H2O (WATER)
Mass and charge balanced.

The same reaction in each source database:
- Rhea 26265: dehydroabietadienal + NADP(+) + H2O = dehydroabietate + NADPH + 2 H(+)
